EGFR signalling pathway
K-Ras Mutations in Non-Small-Cell Lung Cancer: Prognostic and Predictive Value. Manolo D'Arcangelo, et al. ISRN Mol Biol. 2012;2012:837306. PMC4890888, F2

Text mining of the figure suggests these Homo sapiens genes: EGF, EGFR, MTOR
